Staphylococcus aureus N315 (BioModels MODEL2007150001): Glycerolipid metabolism
Organism: Staphylococcus aureus
14 reactions and 9 genes.
The model assigns no subsystems; reactions are grouped by the KEGG pathway of their KEGG reaction, so a group may be only a fragment of its pathway.

- Glycerol + NADP+ ⇌ Glycerone + NADPH + H+ in the cytosol. Glycerol:NADP+ 2-oxidoreductase (EC 1.1.1.156), no gene assigned.
- ATP + Glycerone ⇌ ADP + Glycerone phosphate in the cytosol. ATP:glycerone phosphotransferase (EC 2.7.1.29), no gene assigned.
- Glycerol + NAD+ ⇌ D-Glyceraldehyde + NADH + H+ in the cytosol. Glycerol:NAD+ oxidoreductase (EC 1.1.1.21, 1.1.1.72), no gene assigned.
- D-Glyceraldehyde + NAD+ + H2O ⇌ D-Glycerate + NADH + H+ in the cytosol. D-Glyceraldehyde:NAD+ oxidoreductase (EC 1.2.1.3), encoded by SA0162 or SA1736 or SA1924.
- ATP + D-Glycerate ⇌ ADP + 3-Phospho-D-glycerate in the cytosol. ATP:(R)-glycerate 3-phosphotransferase (EC 2.7.1.31), no gene assigned.
- UDP-6-sulfoquinovose + Diacylglycerol ⇌ Sulfoquinovosyldiacylglycerol + UDP in the cytosol. UDP-sulfoquinovose:diacylglycerol alpha-D-sulfoquinovosyltransferase, no gene assigned.
- ATP + Glycerol ⇌ ADP + sn-Glycerol 3-phosphate in the cytosol. ATP:glycerol 3-phosphotransferase (EC 2.7.1.30), encoded by SA1141.
- sn-Glycerol 3-phosphate + Acyl-CoA ⇌ 1-Acyl-sn-glycerol 3-phosphate + CoA in the cytosol. acyl-CoA:sn-glycerol-3-phosphate 1-O-acyltransferase (EC 2.3.1.15), no gene assigned.
- Phosphatidate + CoA ⇌ 1-Acyl-sn-glycerol 3-phosphate + Acyl-CoA in the cytosol. 1-acylglycerol-3-phosphate O-acyltransferase (EC 2.3.1.51), encoded by SA1548.
- Triacylglycerol + H2O ⇌ 1,2-Diacyl-sn-glycerol + Fatty acid in the cytosol. Triacylglycerol acylhydrolase (EC 3.1.1.3), encoded by SA0309 or SA2463.
- 1,2-Diacyl-sn-glycerol + H2O ⇌ 1-Acylglycerol + Fatty acid in the cytosol. 1,2-Diacyl-sn-glycerol acylhydrolase (EC 3.1.1.3), encoded by SA0309 or SA2463.
- UDP-glucose + 1,2-Diacyl-sn-glycerol ⇌ UDP + 3-D-Glucosyl-1,2-diacylglycerol in the cytosol. UDPglucose:1,2-diacylglycerol 3-D-glucosyltransferase (EC 2.4.1.315, 2.4.1.336), encoded by SA0875.
- 3-D-Glucosyl-1,2-diacylglycerol + UDP-glucose ⇌ Diglucosyldiacylglycerol + UDP in the cytosol. Diglucosyl diacylglycerol synthase (EC 2.4.1.315), encoded by SA0875.
- ATP + 1,2-Diacyl-sn-glycerol ⇌ ADP + Phosphatidate in the cytosol. ATP:1,2-diacylglycerol 3-phosphotransferase (EC 2.7.1.107), encoded by SA1714.